# Situs Inversus
Organism: Homo sapiens
Source: DisGeNet, disease

Members (10):
ACVR2B, ANKS3, ANKS6, CFAP52, CFAP53, CITED2, MMP21, NME7, NODAL, PKD1L1